KDM5C (Homo sapiens): relations recorded in HumanCyc
Pathway Commons derived these pairs by rule from the database's reactions. Any PMIDs belong to those reactions, and may not test the pair.

KDM5C catalyses a step that follows the step catalysed by ABAT [PMID 27337104]; CARM1 [PMID 17218272, 27337104]; D2HGDH [PMID 15070399, 27337104]; GOT1 [PMID 7460273, 27337104, 27827456]; GOT1L1 [PMID 27337104]; GPT [PMID 1931970, 27337104]; GPT2 [PMID 11863375, 27337104]; IDH1 [PMID 15173171, 27337104]; IDH2 [PMID 11969, 27337104]; L2HGDH [PMID 27337104]; PRMT1 [PMID 9545638, 27337104]; PRMT2 [PMID 19405910, 27337104]; PRMT3 [PMID 17439947, 27337104]; PRMT5 [PMID 11152681, 27337104]; PRMT6 [PMID 11724789, 27337104]; PRMT8 [PMID 17925405, 27337104]; PRMT9 [PMID 25737013, 27337104]; PSAT1 [PMID 12633500, 27337104].
KDM5C catalyses a step that precedes the step catalysed by ART1 [PMID 27337104]; ART3 [PMID 27337104]; ART4 [PMID 27337104]; ART5 [PMID 27337104]; CARM1 [PMID 17218272, 27337104]; KDM8 [PMID 27337104]; PADI1 [PMID 12416996, 27337104]; PADI2 [PMID 12392711, 27337104]; PADI3 [PMID 11069618, 27337104]; PADI4 [PMID 10488123, 27337104]; PADI6 [PMID 12654293, 15087120, 27337104]; PRMT1 [PMID 9545638, 27337104]; PRMT2 [PMID 19405910, 27337104]; PRMT3 [PMID 17439947, 27337104]; PRMT5 [PMID 11152681, 27337104]; PRMT6 [PMID 11724789, 27337104]; PRMT7 [PMID 15044439, 27337104]; PRMT8 [PMID 17925405, 27337104]; PRMT9 [PMID 25737013, 27337104]; SIRT6 [PMID 27337104].
KDM5C controls consumption of 2-oxoglutarate(2-) [PMID 17310255, 17311883, 17320160, 17320161, 17320163, 17351631 and 1 more].
KDM5C controls production of formaldehyde [PMID 17310255, 17311883, 17320160, 17320161, 17320163, 17351631 and 1 more]; succinate(2-) [PMID 17310255, 17311883, 17320160, 17320161, 17320163, 17351631 and 1 more].